Neutrophil, neutrophil extracellular traps and endothelial cell dysfunction in sepsis
Neutrophil, neutrophil extracellular traps and endothelial cell dysfunction in sepsis. Hao Zhang, et al. Clin Transl Med. 2023 Jan;13(1):e1170. PMC9832433, F4

Neutrophils and NETs induce a pro‐coagulant endothelial cell phenotype via degradation of the anti‐coagulation system and up‐regulation of tissue factor. (A) GAGs play a key role in the anti‐coagulation system: HS primarily binds to AT to inhibit factor IIa and Xa, and DS mainly binds to HCII to inhibit factor IIa. Moreover, HS also interacts with HCII. So glycocalyx degradation induced by NETs contributes to the degradation of the anti‐coagulation system. (B) Furthermore, adhesion molecules and TF are exposed on the endothelium causing thrombus and fibrin formation. Aside from releasing TF‐enriched NETs, neutrophils increase expression levels of TF on endothelium through NET components. (C) Cathepsin G, elastase, PR3 and MPO can stimulate TF expression through different signalling pathways and further initiate the extrinsic coagulation pathway. Histone, another NET component, induces endothelial pro‐coagulant phenotype through up‐regulation of TF and down‐regulation of TM, and these effects are partly mediated by TLR2 and TLR4. Moreover, histone is capable of stimulating PS exposure, which enhances the pro‐coagulant activity of TF. Additionally, NETs can destroy the TM‐PC‐EPCR system, the most important natural anti‐coagulation mechanism, via NF‐κB activation. And NF‐κB signalling also promotes TACE activity, which is reportedly responsible for EPCR shedding. AM, adhesion molecule; APC, activated protein C; AT, antithrombin; DS, dermatan sulfate; HCII, heparin cofactor II; HOCI, hypochlorous acid; HS, heparan sulfate; PR3, proteinase 3; PS, phosphatidylserine; TACE, TNF‐α converting enzyme; TF, tissue factor; TM‐PC‐EPCR, thrombomodulin, protein C, and endothelial protein C receptor

Possible Homo sapiens genes, matched automatically to the figure's text: TLR2, TLR4, APC, PC, IL16, MPO, TF
Possible Mus musculus genes, matched automatically to the figure's text: hs, Tlr2, Tlr4, Apc, Ps, lla, Ds, tm, pc, Il16, am, Mpo
